Ortholog: loricrin
KEGG ortholog K10385
Symbol: LOR

Pathways:
* Cornified envelope formation (map04382)

Diseases:
* Vohwinkel syndrome (H00714)

Functional classification:
* KEGG Orthology (KO) > Brite Hierarchies > Protein families: signaling and cellular processes > Cytoskeleton proteins
* Cytoskeleton proteins > Eukaryotic cytoskeleton proteins > Intermediate filaments > Intermediate filament-binding proteins

Genes in model organisms:
* Homo sapiens (human): LORICRIN
* Mus musculus (house mouse): Loricrin
* Rattus norvegicus (rat): Loricrin

References:
* Song S et al. A novel c.545-546insG mutation in the loricrin gene correlates with a heterogeneous phenotype of loricrin keratoderma. Br J Dermatol 159:714-9 (2008) doi:10.1111/j.1365-2133.2008.08657.x
